One subsystem of OptFlux repository model iCM925, a genome-scale metabolic model of an organism that the file does not name: 14 reactions and 16 genes.

1. ADMHAH
   h2o + n6all26d <=> 26dap-LL + ac  (cytoplasm)
   Genes: Cbei_1386

2. Diaminopimelate epimerase, EC 5.1.1.7
   26dap-LL <=> 26dap-M  (cytoplasm)
   Genes: Cbei_1600

3. Diaminopimelate decarboxylase, EC 4.1.1.20
   26dap-M + h => co2 + lys-L  (cytoplasm)
   Genes: Cbei_4787

4. Dihydrodipicolinate synthase
   aspsa + pyr => 23dhdp + h + 2 h2o  (cytoplasm)
   Genes: Cbei_1796 or Cbei_5037 or Cbei_4776 or Cbei_4128

5. DHDPRx
   23dhdp + h + nadh => nad + thdp  (cytoplasm)
   Genes: Cbei_1795 or Cbei_2934

6. Tetrahydrodipicolinate succinylase, EC 2.3.1.117
   h2o + succoa + thdp => coa + sl2a6o  (cytoplasm)
   Genes: Cbei_1791

7. Succinyldiaminopimelate transaminase, EC 2.6.1.17
   akg + sl26da <=> glu-L + sl2a6o  (cytoplasm)
   Genes: Cbei_4520

8. ADAHTA
   akg + n6all26d <=> glu-L + nal2a6o  (cytoplasm)
   Genes: Cbei_1792

9. N2AASAAT
   glu-L + n2aasa => akg + n2al  (cytoplasm)
   Genes: Cbei_4520

10. L-2,3,4,5-tetrahydrodipicolinate N2-acetyltransferase, EC 2.3.1.-, 2.3.1.89
   accoa + h2o + thdp => coa + nal2a6o  (cytoplasm)
   Genes: Cbei_1791 or Cbei_4881

11. Dihydrodipicolinate reductase (NADPH), EC 1.3.1.26
   23dhdp + h + nadph => nadp + thdp  (cytoplasm)
   Genes: Cbei_1795 or Cbei_2934

12. HACNH
   b124tc + h2o <=> hicit  (cytoplasm)
   Genes: Cbei_0070

13. 3ISPD
   hicit + nad <=> 2oxoadp + co2 + nadh  (cytoplasm)
   Genes: Cbei_0216

14. Succinyl-diaminopimelate desuccinylase, EC 3.5.1.18
   h2o + sl26da => 26dap-LL + succ  (cytoplasm)
   Genes: Cbei_1967

Genes: Cbei_0216, Cbei_1792, Cbei_1386, Cbei_4787, Cbei_1600, Cbei_1795, Cbei_2934, Cbei_1796, Cbei_5037, Cbei_4776, Cbei_4128, Cbei_0070, Cbei_4520, Cbei_1967, Cbei_1791, Cbei_4881

Subsystem: Lysine biosynthesis